Organism: Staphylococcus aureus (strain MRSA252)

Sub-pathway: S-adenosyl-L-methionine from L-methionine
Step 1 of 1: S-adenosylmethionine synthase, gene metK (SAR1870), UniProt Q6GFR6, EC 2.5.1.6
  L-methionine + ATP + H2O = S-adenosyl-L-methionine + phosphate + diphosphate [RHEA:21080]
  Cofactors: Mg(2+), K(+)
  Location: Cytoplasm
  Function: Catalyzes the formation of S-adenosylmethionine (AdoMet) from methionine and ATP. The overall synthetic reaction is composed of two sequential steps, AdoMet formation and the subsequent tripolyphosphate hydrolysis which occurs prior to release of AdoMet from the enzyme.
  Evidence for the pathway: by sequence model

Pathway: S-adenosyl-L-methionine biosynthesis (amino-acid biosynthesis) in Staphylococcus aureus (strain MRSA252).
